Pathway figure: NLRP3 activation pathway
Paper: Therapeutic implications of Inflammasome in Inflammatory bowel disease. Vishal Khatri, et al. FASEB J. ;35(5):e21439-e21439. PMC8010917, F2
Automatic matches of the figure's words to Homo sapiens gene names (unchecked): MYD88, NLRP3, NEK7, IL1B

Caption: On detection of stimuli, the first step of NLRP3 inflammasome activation initiates starting from the activation of the NF-κB pathway and subsequent transcription of components from the NLRP3 inflammasome complex. In the second canonical activation step of the NLRP3 inflammasome, an active assembly of NLRP3 inflammasome complex is formed which is triggered with the efflux or influx of ions, reactive oxygen species among other signals. Activated and fully formed NLRP3 inflammasome complex then converts IL-1β, IL-18 cytokines, and gasdermin D into their activated forms. In the non-canonical activation of the NLRP3 inflammasome, sensing of cytosolic LPS by caspases triggers the formation of an active NLRP3 inflammasome assembly by the efflux of K+ ions subsequently leading to the release of cytokines and other mediators. Created with Biorender.com.
